GRK6 (Homo sapiens): relations recorded in INOH
Pathway Commons derived these pairs by rule from the database's reactions. Any PMIDs belong to those reactions, and may not test the pair. Where INOH names a whole class, such as kinases, every member is listed, tested or not.

GRK6 changes the state of AKT1 [PMID 13678960, 15996891, 16303314]; AKT2 [PMID 13678960, 15996891, 16303314]; AKT3 [PMID 13678960, 15996891, 16303314].
GRK6 controls phosphorylation of AKT1 [PMID 15996891, 16303314]; AKT2 [PMID 15996891, 16303314]; AKT3 [PMID 15996891, 16303314].